A lipid-related gene of Caenorhabditis elegans (LIPID MAPS Proteome Database).

GO function: hydrolase activity (IEA)
GO process: lipid metabolic process (IEA)
Domains: Alpha/Beta hydrolase fold; Fungal lipase-like domain

Together, these records describe CELE_Y49E10.18, Protein Y49E10.18 (Caenorhabditis elegans).